# glucose-6-phosphate dehydrogenase (coenzyme-F420)
EC 1.1.98.2
Class: Oxidoreductases > Acting on the CH-OH group of donors > With other, known, physiological acceptors
Systematic name: D-glucose-6-phosphate:F420 1-oxidoreductase
Also called: coenzyme F420-dependent glucose-6-phosphate dehydrogenase; F420-dependent glucose-6-phosphate dehydrogenase; FGD1; Rv0407; F420-dependent glucose-6-phosphate dehydrogenase 1

Reaction:
- D-glucose 6-phosphate + oxidized coenzyme F420 = 6-phospho-D-glucono-1,5-lactone + reduced coenzyme F420

Reactions in KEGG:
- D-Glucose 6-phosphate + Coenzyme F420 <=> D-Glucono-1,5-lactone 6-phosphate + Reduced coenzyme F420 (R09550)

Substrates:
- D-glucose 6-phosphate; oxidized coenzyme F420

Products:
- 6-phospho-D-glucono-1,5-lactone; reduced coenzyme F420

Comment:
- The enzyme is very specific for D-glucose 6-phosphate. No activity with NAD+, NADP+, FAD and FMN [1].

Orthologs:
- coenzyme F420-dependent glucose-6-phosphate dehydrogenase (fgd1, K15510)

History:
- EC 1.1.98.2 created 2010 as EC 1.1.99.34, transferred 2011 to EC 1.1.98.2

References:
- Purwantini E and Daniels L. Purification of a novel coenzyme F420-dependent glucose-6-phosphate dehydrogenase from Mycobacterium smegmatis. J Bacteriol 178:2861-6 (1996) PMID:8631674
- Bashiri G et al. Expression, purification and crystallization of native and selenomethionine labeled Mycobacterium tuberculosis FGD1 (Rv0407) using a Mycobacterium smegmatis expression system. Protein Expr Purif 54:38-44 (2007) PMID:17376702
- Purwantini E et al. Presence of F420-dependent glucose-6-phosphate dehydrogenase in Mycobacterium and Nocardia species, but absence from Streptomyces and Corynebacterium species and methanogenic Archaea. FEMS Microbiol Lett 146:129-34 (1997) PMID:8997717
